PPAR signaling
Homo sapiens pathway, WikiPathways WP3942
Classified as: signaling pathway; fat cell; hepatocyte; peroxisome proliferator-activated receptor signaling pathway; white fat cell; cell of skeletal muscle

Peroxisome proliferator-activated receptors (PPARs) are nuclear hormone receptors that are activated by fatty acids and their derivatives. PPAR has three subtypes (PPARalpha, beta/delta, and gamma) showing different expression patterns in vertebrates. Each of them is encoded in a separate gene and binds fatty acids and eicosanoids. PPARalpha plays a role in the clearance of circulating or cellular lipids via the regulation of gene expression involved in lipid metabolism in liver and skeletal muscle. PPARbeta/delta is involved in lipid oxidation and cell proliferation. PPARgamma promotes adipocyte differentiation to enhance blood glucose uptake.

Proteins on this pathway have targeted assays available via the CPTAC Assay Portal.

How the pathway is wired (the order is not curated; it follows the arrows of the diagram):
1. (Chylomicron, VLDL) -> CD36 (dashed line)
2. (Chylomicron, VLDL) -> SLC27A5 (dashed line)
3. CD36 -> (Unsaturated fatty acids, Saturated fatty acids, Eicosanoid, Ciprofibrate, NSAIDs) (catalysed by FABP4; dashed line)
4. CD36 -> Unsaturated fatty acids (catalysed by FABP4; dashed line)
5. CD36 -> (Unsaturated fatty acids, Eicosanoid, NSAIDs, Thiazolidine derivative) (catalysed by FABP4; dashed line)
6. (Unsaturated fatty acids, Saturated fatty acids, Eicosanoid, Ciprofibrate, NSAIDs) -> PPARA [nucleus] (PCrel;1;14; activation; -->)
7. Unsaturated fatty acids -> PPARD [nucleus] (PCrel;4;15; activation; -->)
8. (Unsaturated fatty acids, Eicosanoid, NSAIDs, Thiazolidine derivative) -> PPARG [nucleus] (PCrel;4;15; activation; -->)
9. SLC27A5 -> (Unsaturated fatty acids, Saturated fatty acids, Eicosanoid, Ciprofibrate, NSAIDs) (dashed line)
10. SLC27A5 -> Unsaturated fatty acids (dashed line)
11. SLC27A5 -> (Unsaturated fatty acids, Eicosanoid, NSAIDs, Thiazolidine derivative) (dashed line)
12. 9-cis-Retinoic acid -> RXRA:PPARA:RXRG:RXRB complex (PCrel;4;15; activation; -->)
13. RXRA:PPARA:RXRG:RXRB complex drives transcription or translation of Ketogenesis (HMGCS2)
14. RXRA:PPARA:RXRG:RXRB complex drives transcription or translation of Lipid transport (APOA2, APOC3, PLTP, APOA5, APOA1)
15. RXRA:PPARA:RXRG:RXRB complex drives transcription or translation of Lipogenesis (SCD, ME1, FADS2)
16. RXRA:PPARA:RXRG:RXRB complex drives transcription or translation of Cholesterol metabolism (CYP8B1, NR1H3, CYP27A1, CYP7A1)
17. RXRA:PPARA:RXRG:RXRB complex drives transcription or translation of Fatty acid transport (SLC27A1, FABP3, DBI, SLC27A4, CD36, FABP1, ACSL1, OLR1, LPL)
18. RXRA:PPARA:RXRG:RXRB complex drives transcription or translation of Fatty acid oxidation (ACAA1, CYP4A11, ACOX1, CPT1C, CPT2, SCP2, EHHADH)
19. RXRA:PPARA:RXRG:RXRB complex drives transcription or translation of (ANGPTL4, ADIPOQ, PLIN1, MMP1, SORBS1, FABP4)
20. RXRA:PPARA:RXRG:RXRB complex drives transcription or translation of UCP1 [nucleus]
21. Ketogenesis (HMGCS2) -> [Lipid metabolism]
22. Lipid transport (APOA2, APOC3, PLTP, APOA5, APOA1) -> [Lipid metabolism]
23. Lipogenesis (SCD, ME1, FADS2) -> [Lipid metabolism]
24. Cholesterol metabolism (CYP8B1, NR1H3, CYP27A1, CYP7A1) -> [Lipid metabolism]
25. Fatty acid transport (SLC27A1, FABP3, DBI, SLC27A4, CD36, FABP1, ACSL1, OLR1, LPL) -> [Lipid metabolism]
26. Fatty acid oxidation (ACAA1, CYP4A11, ACOX1, CPT1C, CPT2, SCP2, EHHADH) -> [Lipid metabolism]
27. (ANGPTL4, ADIPOQ, PLIN1, MMP1, SORBS1, FABP4) -> [Adipocyte differentiation]
28. UCP1 [nucleus] -> [Adaptive thermogenesis]
29. 9-cis-Retinoic acid -> PPARD:RXRB:RXRG:RXRA complex (PCrel;49;17; activation; -->)
30. PPARD:RXRB:RXRG:RXRA complex drives transcription or translation of Fatty acid transport (SLC27A1, FABP3, DBI, SLC27A4, CD36, FABP1, ACSL1, OLR1, LPL)
31. PPARD:RXRB:RXRG:RXRA complex drives transcription or translation of Fatty acid oxidation (ACAA1, CYP4A11, ACOX1, CPT1C, CPT2, SCP2, EHHADH)
32. PPARD:RXRB:RXRG:RXRA complex drives transcription or translation of (ANGPTL4, ADIPOQ, PLIN1, MMP1, SORBS1, FABP4)
33. PPARD:RXRB:RXRG:RXRA complex drives transcription or translation of UCP1 [nucleus]
34. PPARD:RXRB:RXRG:RXRA complex drives transcription or translation of (ILK, PDPK1)
35. PPARD:RXRB:RXRG:RXRA complex drives transcription or translation of UBC [nucleus]
36. (ILK, PDPK1) -> [Cell survival]
37. UBC [nucleus] -> [Ubiquitination]
38. 9-cis-Retinoic acid -> PPARG:RXRA:RXRG:RXRB complex (PCrel;49;17; activation; -->)
39. PPARG:RXRA:RXRG:RXRB complex drives transcription or translation of Lipogenesis (SCD, ME1, FADS2)
40. PPARG:RXRA:RXRG:RXRB complex drives transcription or translation of Cholesterol metabolism (CYP8B1, NR1H3, CYP27A1, CYP7A1)
41. PPARG:RXRA:RXRG:RXRB complex drives transcription or translation of Fatty acid transport (SLC27A1, FABP3, DBI, SLC27A4, CD36, FABP1, ACSL1, OLR1, LPL)
42. PPARG:RXRA:RXRG:RXRB complex drives transcription or translation of Fatty acid oxidation (ACAA1, CYP4A11, ACOX1, CPT1C, CPT2, SCP2, EHHADH)
43. PPARG:RXRA:RXRG:RXRB complex drives transcription or translation of (ANGPTL4, ADIPOQ, PLIN1, MMP1, SORBS1, FABP4)
44. PPARG:RXRA:RXRG:RXRB complex drives transcription or translation of UCP1 [nucleus]
45. PPARG:RXRA:RXRG:RXRB complex drives transcription or translation of (PCK2, AQP7, PCK1, GK)
46. (PCK2, AQP7, PCK1, GK) -> [Gluconeogenesis]

Members (50): ACAA1, PPARD, PPARG, UBC, PCK2, CYP4A11, CYP8B1, UCP1, SLC27A1, HMGCS2, RXRB, AQP7, ACOX1, SCD, NR1H3, RXRA, RXRG, ANGPTL4, CYP27A1, CPT1C, FABP3, DBI, SLC27A4, APOA2, CD36, FABP1, ME1, ADIPOQ, APOC3, FABP4, PPARA, FADS2, CYP7A1, PLTP, PLIN1, SLC27A5, APOA5, PCK1, CPT2, ACSL1, MMP1, OLR1, SCP2, LPL, ILK, APOA1, GK, SORBS1, EHHADH, PDPK1

Compounds: Unsaturated fatty acids, Saturated fatty acids, Eicosanoid, Ciprofibrate, NSAIDs, 9-cis-Retinoic acid, Thiazolidine derivative, Chylomicron, VLDL

Linked pathways: Adipocytokine signaling; Lipid metabolism; Adipocyte differentiation; Adaptive thermogenesis; Cell survival; Ubiquitination; Gluconeogenesis
Diagram labels: Nucleus; Liver Skeletal muscle; Skeletal muscle Adipocyte; Adipocyte
Notes on components:
- ACAA1: Original kegg element: gene;21;mmu:113868 mmu:235674
- PPARD: Original kegg element: gene;16;mmu:19015
- PPARG: Original kegg element: gene;18;mmu:19016
- UBC: Original kegg element: gene;62;mmu:22190
- PCK2: Original kegg element: gene;9;mmu:18534 mmu:74551
- CYP4A11: Original kegg element: gene;24;mmu:100040843 mmu:13117 mmu:13118 mmu:13119 mmu:230639 mmu:277753 mmu:435802 mmu:640109 mmu:666168
- CYP8B1: Original kegg element: gene;58;mmu:13124
- UCP1: Original kegg element: gene;66;mmu:22227
- SLC27A1: Original kegg element: gene;36;mmu:26457 mmu:26569
- HMGCS2: Original kegg element: gene;37;mmu:15360
- RXRB: Original kegg element: gene;17;mmu:20181 mmu:20182 mmu:20183
- AQP7: Original kegg element: gene;7;mmu:11832
- ACOX1: Original kegg element: gene;42;mmu:11430 mmu:80911 mmu:93732
- [Adipocytokine signaling]: Original kegg element: map;34;path:mmu04920
- SCD: Original kegg element: gene;55;mmu:20249 mmu:20250 mmu:30049 mmu:329065
- NR1H3: Original kegg element: gene;59;mmu:22259
- RXRA: Original kegg element: gene;19;mmu:20181 mmu:20182 mmu:20183
- RXRG: Original kegg element: gene;19;mmu:20181 mmu:20182 mmu:20183
- RXRB: Original kegg element: gene;19;mmu:20181 mmu:20182 mmu:20183
- ANGPTL4: Original kegg element: gene;41;mmu:57875
- CYP27A1: Original kegg element: gene;60;mmu:104086
- CPT1C: Original kegg element: gene;27;mmu:12894 mmu:12895 mmu:78070
- RXRA: Original kegg element: gene;15;mmu:20181 mmu:20182 mmu:20183
- FABP3: Original kegg element: gene;32;mmu:14077
- DBI: Original kegg element: gene;63;mmu:13167
- SLC27A4: Original kegg element: gene;36;mmu:26457 mmu:26569
- APOA2: Original kegg element: gene;46;mmu:11807
- CD36: Original kegg element: gene;31;mmu:12491
- FABP1: Original kegg element: gene;44;mmu:14080
- ME1: Original kegg element: gene;65;mmu:17436
- ADIPOQ: Original kegg element: gene;53;mmu:11450
- APOC3: Original kegg element: gene;57;mmu:11814
- FABP4: Original kegg element: gene;13;mmu:11770 mmu:12140 mmu:14077 mmu:14079 mmu:14080 mmu:16204 mmu:16592
- PPARA: Original kegg element: gene;14;mmu:19013
- FADS2: Original kegg element: gene;56;mmu:56473
- RXRG: Original kegg element: gene;15;mmu:20181 mmu:20182 mmu:20183
- CYP7A1: Original kegg element: gene;33;mmu:13122
- PLTP: Original kegg element: gene;47;mmu:18830
- PLIN1: Original kegg element: gene;10;mmu:103968
- SLC27A5: Original kegg element: gene;12;mmu:225579 mmu:26457 mmu:26458 mmu:26459 mmu:26569
- APOA5: Original kegg element: gene;64;mmu:66113
- PCK1: Original kegg element: gene;9;mmu:18534 mmu:74551
- CPT2: Original kegg element: gene;26;mmu:12896
- ACSL1: Original kegg element: gene;28;mmu:14081 mmu:216739 mmu:328845 mmu:433256 mmu:50790 mmu:74205 mmu:94180
- RXRB: Original kegg element: gene;15;mmu:20181 mmu:20182 mmu:20183
- MMP1: Original kegg element: gene;39;mmu:83995 mmu:83996
- OLR1: Original kegg element: gene;29;mmu:108078
- CD36: Original kegg element: gene;11;mmu:12491
- SCP2: Original kegg element: gene;20;mmu:20280
- LPL: Original kegg element: gene;30;mmu:16956
- ILK: Original kegg element: gene;43;mmu:16202
- APOA1: Original kegg element: gene;61;mmu:11806
- GK: Original kegg element: gene;8;mmu:14626 mmu:14933
- RXRG: Original kegg element: gene;17;mmu:20181 mmu:20182 mmu:20183
- RXRA: Original kegg element: gene;17;mmu:20181 mmu:20182 mmu:20183
- SORBS1: Original kegg element: gene;38;mmu:20411
- FABP4: Original kegg element: gene;40;mmu:11770
- EHHADH: Original kegg element: gene;25;mmu:74147
- PDPK1: Original kegg element: gene;45;mmu:18607
- [Lipid metabolism]: Original kegg element: map;52;path:mmu00564
- [Adipocyte differentiation]: Original kegg element: map;52;path:mmu00564
- [Adaptive thermogenesis]: Original kegg element: map;52;path:mmu00564
- [Cell survival]: Original kegg element: map;52;path:mmu00564
- [Ubiquitination]: Original kegg element: map;52;path:mmu00564
- [Gluconeogenesis]: Original kegg element: map;52;path:mmu00564
References:
- Semple RK et al. (2006) PPAR gamma and human metabolic disease. J Clin Invest. PMID 16511590
- Savage DB (2005) PPAR gamma as a metabolic regulator: insights from genomics and pharmacology. Expert Rev Mol Med. PMID 15673477
- Hauner H (2002) The mode of action of thiazolidinediones. Diabetes Metab Res Rev. PMID 11921433
- Feige JN et al. (2006) From molecular action to physiological outputs: peroxisome proliferator-activated receptors are nuclear receptors at the crossroads of key cellular functions. Prog Lipid Res. PMID 16476485
- Lehrke M et al. (2005) The many faces of PPARgamma. Cell. PMID 16360030
- Inoue H (2005) [Endogenous ligands for PPARs]. Nihon Rinsho. PMID 15828223
- Desvergne B et al. (1999) Peroxisome proliferator-activated receptors: nuclear control of metabolism. Endocr Rev. PMID 10529898
- Takada I et al. (2005) [PPARs target genes]. Nihon Rinsho. PMID 15828222
- Desvergne B et al. (2006) Transcriptional regulation of metabolism. Physiol Rev. PMID 16601267
- Takahashi N et al. (2005) [PPARs-mediated intracellular signal transduction]. Nihon Rinsho. PMID 15828221
- Mandard S et al. (2004) Peroxisome proliferator-activated receptor alpha target genes. Cell Mol Life Sci. PMID 14999402
- Fujii H (2005) [PPARs-mediated intracellular signal transduction]. Nihon Rinsho. PMID 15828221